Curated chemical-gene interactions, Comparative Toxicogenomics Database
Organism: Bos taurus

The compound binds to protein:
- ALB (PMID 21134604)

Effects on cell and tissue processes:
- the compound results in increased cell death, in Myocytes, Cardiac, Cell Line (PMID 26341650)

Compound: Organometallic Compounds (MeSH D009942)
